NFIL3 (nuclear factor, interleukin 3 regulated)
Signalling relations curated in SPIKE. Organism: Homo sapiens.

Upstream: STAT6 activates (+) NFIL3 by dephosphorylation [Murray 2007, PMID 17312100]
Interacts with: CREM (IP) [PMID 16189514]; CREB3L1 (IP) [PMID 16189514]; NFIL3 [PMID 12805554]; NFIL3 [PMID 12805554]; BATF (IP) [PMID 16189514]; DR1 (IP) [PMID 16189514]; CEBPG (IP) [PMID 16189514]; CREB3 (IP) [PMID 16189514]; CREB3L3 (IP) [PMID 16713569]; DDIT3 (IP) [PMID 16189514]